Pathway figure: Mechanism of resistance to arsenic trioxide- all-trans retinoic acid (ATO-ATRA) therapy in APL
Paper: Acute Promyelocytic Leukemia: Update on the Mechanisms of Leukemogenesis, Resistance and on Innovative Treatment Strategies. N. I. Noguera, et al. Cancers (Basel). 2019 Oct;11(10):1591. PMC6826966, Figure 2
Automatic matches of the figure's words to Homo sapiens gene names (unchecked): RARA, PML, MTOR, TNF, FLT3, ZBTB16, BCOR, F2

Caption: Mechanism of resistance to arsenic trioxide- all-trans retinoic acid (ATO-ATRA) therapy in APL. The resistance to ATRA and ATO may derive from: (i) genetic mutations resulting in amino acid substitution in the RARa ligand binding domain (LBD) and in the PML-B2 domain of PML-RARa (ii) deregulated pathways like AKT/mTOR, activators of MAP kinase pathway and/or other epigenetic controllers or additional gene mutations (ei WT1), (iii) FLT3-ITD severely blunts ATRA response, which fails to degrade PML-RARA protein whose persistence in the cells confers the APL phenotype with PML nuclear body disruption and deactivation of P53 signaling. This type of resistance is overcome by ATO (iv) some autophagy regulatory proteins BECN1 and p62/SQSTM1 have been shown to play a pro-survival role during ATRA and ATO treatment, (v) alterations in the redox system. (vi) Metabolic alterations (vii) High expression of multi drug resistant (MDR) proteins, (viii) Microenvironment influences (ix) Presence of X-RARa fusions.
